Text mining of the figure suggests these Homo sapiens genes: CD14, TLR4, MYD88, TBK1, TRAF6, PTEN, GSK3B, TIRAP

Caption: Well documented effects are indicated by solid lines, whereas effects involving yet unidentified mediator(s) or events are represented by dashed line. Lines with pointed end denote activation, whereas lines with a flat end indicate inhibition. Activating or inhibitory effect of malvidin is indicated by a circled + or − next to the line, respectively. LPS induces activating phosphorylation, nuclear translocation and DNA binding of NFκB, induction of ROS production, PARP activation, activation of MAPKs, MKP-1 expression, activation of the phosphatidylinositol-3 kinase-Akt pathway and destabilization of the mitochondrial membrane systems. Malvidin attenuates ROS production, mitochondrial destabilization, and activation of PARP and MAPKs. It also augments Akt activation and MKP-1 expression resulting in diminished activation of NFκB. AP-1: activator protein-1; Akt: Protein Kinase B (PKB); Ask1: apoptotic signal regulating kinase; ERK: extracellular signal-regulated kinase; GSK-3β: Glycogen synthase kinase 3 beta; IκB: inhibitors of NF-κB; IKK: inhibitor of NF-kappa B kinase; IRAK1: interleukin-1 receptor-associated kinase-1; IRAK4: interleukin-1 receptor-associated kinase-4; JNK: c-jun N-terminal kinase; LBP: LPS binding protein; LPS: lipopolysaccharide; MKP-1: MAPK phosphatase -1; MyD88: myeloid differentiation primary response gene 88; NEMO: NF-κB essential modifier; NF-kappa B: nuclear factor kappa B; P: phosphorylated; PARP: poly-(ADP-ribose) polymerase; p65: Transcription factor p65 (RelA); p50: NF-KappaB1; PI3K: phosphoinositide 3-kinase; PTEN: phosphatase and tension homolog deleted on chromosome 10; ROS: reactive oxygen species; TAB: TAK1-binding protein; TAK1: transforming growth factor- β-activated kinase 1; TBK1: TANK binding kinase 1; TF: transcription factor; TIR: Toll-interleukin-1 receptor; TIRAP: TIR domain-containing adaptor protein; TLR4: Toll-like receptor 4; TRAF6: TNF receptor-associated factor 6; TRAM: TRIF-related adaptor molecule; TRIF: TIR domain-containing adaptor inducing IFN-β.
Paper: Antioxidant and Anti-Inflammatory Effects in RAW264.7 Macrophages of Malvidin, a Major Red Wine Polyphenol. Eszter Bognar, et al. PLoS One. 2013;8(6):e65355. PMC3673972, F10
Pathway figure: Antioxidant and Anti-Inflammatory Effects in RAW264.7 Macrophages of Malvidin, a Major Red Wine Polyphenol
